PDE4B (phosphodiesterase 4B, cAMP-specific)
Signalling relations curated in SPIKE. Organism: Homo sapiens.

- Interacts with: DISC1 (Y2H) [PMID 17043677, 17145710]